Association of Coronary Artery Disease and Metabolic Syndrome: Usefulness of Serum Metabolomics Approach
Association of Coronary Artery Disease and Metabolic Syndrome: Usefulness of Serum Metabolomics Approach. Ziwei Jing, et al. Front Endocrinol (Lausanne). 2021;12:692893. PMC8498335, F7

The CAD and MetS-related altered metabolic pathway network of the significantly regulated metabolites. CAD, coronary atherosclerotic disease; MetS, metabolic syndrome.

Possible Mus musculus genes, matched automatically to the figure's text: Cad, Lcat, bh
